Pathway figure: GRK4 pathway
Paper: G-Protein-Coupled Receptor Kinase 4 Polymorphisms and Blood Pressure Response to Metoprolol Among African Americans: Sex-Specificity and Interactions. Vibha Bhatnagar, et al. Am J Hypertens. ;22(3):332-338. PMC2715837, F1

Caption: Schematic of GRK4 pathway. GRK4 phosphorylates G-protein-coupled receptor proteins (GPCRs), such as β-adrenoreceptors, resulting in subsequent binding of β-arrestin and uncoupling of GPCRs mediated intracellular signaling.
